Pathway figure: Fibroblast Growth Factor 21 in Diabetic Cardiovascular Complications and Related Epigenetic Mechanisms
Paper: The Role of Fibroblast Growth Factor 21 in Diabetic Cardiovascular Complications and Related Epigenetic Mechanisms. Mengjie Xiao, et al. Front Endocrinol (Lausanne). 2021;12:598008. PMC8326758, F1
Possible Homo sapiens genes, matched automatically to the figure's text: AKT2, BAX, FYN, FGF21, PON1

Caption: The mechanisms of exogenous FGF21 action in DCM treatment. FGF21 plays an anti-apoptosis role in cardiomyocytes by activating PI3K/Akt2/Bcl-2/Bax/Caspase 3 pathway and ERK1/2/p38 MAPK/AMPK pathway. FGF21 protects against oxidative stress by activating AMPK/Akt2/GSK3β/Fyn/Nrf2 pathway. FGF21 lowers lipid accumulation via activating AMPK/ACC/CPT-1 pathway and ERK1/2/PGC-1α/CPT-1 pathway in the myocardium. FGF21 reduces inflammation in cardiomyocytes by upregulating AMPK/PON1 signaling. The effect of FGF21 on the treatment of DCM is also regulated by adiponectin. PI3K, phosphatidylinositol-3-kinase; Akt2, protein kinase B; Bcl-2, B-cell lymphoma-2; Bax, Bcl-2-associated X protein; ERK1/2, extracellular signal-regulated kinase 1/2; p38 MAPK, mitogen-activated protein kinase 14; AMPK, adenosine 5′-monophosphate (AMP)-activated protein kinase; GSK3β, glycogen synthase kinase-3β; Nrf2, nuclear factor (erythroid-derived 2)-like 2; ACC, acetyl-CoA carboxylase; CPT-1, carnitine palmitoyltransferase 1; PGC-1α, peroxisome proliferator-activated receptor-γ coactivator-1α; PON1, paraoxonase 1; DCM, diabetic cardiomyopathy.
